MNXR169711: reaction in the MetaNetX namespace

Reaction: 2 oxidized [2Fe-2S]-[ferredoxin] + (25S)-3-oxocholest-4-en-26-oate + H2O = 2 reduced [2Fe-2S]-[ferredoxin] + (25S)-3-oxocholest-4-en-26-al + O2
Not balanced or not checked.
Compounds:
- oxidized [2Fe-2S]-[ferredoxin] (MNXM1089881; rheaG:10000)
- (25S)-3-oxocholest-4-en-26-oate (MNXM725965; chebi:71541), C27H41O3, charge -1, SMILES C[C@H](CCC[C@H](C)C(=O)[O-])[C@H]1CC[C@H]2[C@@H]3CCC4=CC(=O)CC[C@]4(C)[C@H]3CC[C@]12C
- H2O (WATER; mnx:WATER), H2O, charge 0, SMILES [H]O[H]
- reduced [2Fe-2S]-[ferredoxin] (MNXM1089882; rheaG:10001)
- (25S)-3-oxocholest-4-en-26-al (MNXM725977; chebi:83863), C27H42O2, charge 0, SMILES C[C@H](C=O)CCC[C@@H](C)[C@H]1CC[C@H]2[C@@H]3CCC4=CC(=O)CC[C@]4(C)[C@H]3CC[C@]12C
- O2 (MNXM735438; chebi:15379), O2, charge 0, SMILES O=O

The same reaction in each source database:
- Rhea 51572: (25S)-3-oxocholest-4-en-26-al + 2 reduced [2Fe-2S]-[ferredoxin] + O2 + H(+) = (25S)-3-oxocholest-4-en-26-oate + 2 oxidized [2Fe-2S]-[ferredoxin] + H2O
